Organism: Homo sapiens
Source: HGNC, mainclass

Members (6):
1. BOLL, DAZ1, DAZ2, DAZ3, DAZ4, DAZL

Category: DAZ RNA binding protein family